Reaction: H2O + 2-Aminobenzoyl-SQELQSPQQS-3-nitrotyrosine-PPD <-> SPQQS-3-nitrotyrosine-PPD + 2-Aminobenzoyl-SQELQ (SABIO-RK)

Hordeum vulgare: Cysteine endopeptidases (EC 3.4.22). Source: Substrate specificity of barley cysteine endoproteases EP-A and EP-B (PMID 9576795).
  2-Aminobenzoyl-SQELQSPQQS-3-nitrotyrosine-PPD + H2O => 2-Aminobenzoyl-SQELQ + SPQQS-3-nitrotyrosine-PPD